Relations of Homo sapiens NLK in PhosphoSitePlus, through Pathway Commons

NLK controls phosphorylation of ESR1 [PMID 7476978, 7491495, 7838153, 8308015, 9337862, 9528769 and 98 more]; FOXO1 [PMID 11311120, 11980723, 14664696, 20061393, 20736484, 21983960 and 5 more]; LEF1 [PMID 10380924, 10391247, 12482967, 12556497, 15066285, 15473860 and 5 more]; NCOA3 [PMID 15302935, 15383283, 15808510, 16760465, 16964243, 17157789 and 35 more]; RPTOR [PMID 15302935, 16964243, 18187866, 18452278, 18491316, 18669648 and 63 more]; SMAD2 [PMID 10197981, 12193595, 19115199, 27014871, 27153775, 31995604 and 3 more]; SMAD3 [PMID 9380693, 10197981, 15241418, 15520018, 16156666, 18032789 and 11 more]; SMAD4 [PMID 19690946, 23749302, 25159151, 27251275]; TCF7L2 [PMID 10380924, 10391247, 12556497, 15066285, 15473860]; YAP1 [PMID 16674116, 18669648, 20736484, 21712546, 24275569, 24812269 and 9 more].